DINO regulation in HPV-positive cervical cancer cells
Expression of the Long Noncoding RNA DINO in Human Papillomavirus-Positive Cervical Cancer Cells Reactivates the Dormant TP53 Tumor Suppressor through ATM/CHK2 Signaling. Surendra Sharma, et al. mBio. 2020 May-Jun;11(3):e01190-20. PMC7298716, F9

Model of DINO regulation in HPV-positive cervical cancer cells. In response to DNA damage, DINO is induced through an ATM/CHK2/TP53-independent mechanism. DNA damage also triggers TP53 activation through ATM/CHK2-dependent signaling, which causes increased expression of TP53 transcriptional target genes, including CDKN1A and DINO. DINO further activates TP53 by inducing hallmarks of the DNA damage response signaling pathway as evidenced by 53BP1 nuclear foci and ATM and CHK2 activation. By binding to DNA-bound TP53 transcription factor complexes, DINO may enhance TP53 transcriptional activity. DINO activity is balanced by TP53-mediated MDM2 upregulation as well as the E6/UBE3A complex, which targets TP53 for proteasomal degradation.

Candidate Homo sapiens genes, from OCR of the figure and alias matching: ATM, MDM2, TP53, CDKN1A
